Organism: Desulforudis audaxviator (strain MP104C)

Sub-pathway: L-seryl-tRNA(Sec) from L-serine and tRNA(Sec)
Step 1 of 1: Serine--tRNA ligase, gene serS (Daud_0013), UniProt B1I161, EC 6.1.1.11
  tRNA(Ser) + L-serine + ATP = L-seryl-tRNA(Ser) + AMP + diphosphate + H(+) [RHEA:12292]
  tRNA(Sec) + L-serine + ATP = L-seryl-tRNA(Sec) + AMP + diphosphate + H(+) [RHEA:42580]
  Location: Cytoplasm
  Function: Catalyzes the attachment of serine to tRNA(Ser). Is also able to aminoacylate tRNA(Sec) with serine, to form the misacylated tRNA L-seryl-tRNA(Sec), which will be further converted into selenocysteinyl-tRNA(Sec).
  Evidence for the pathway: by sequence model

Sub-pathway: selenocysteinyl-tRNA(Sec) from L-seryl-tRNA(Sec) (bacterial route)
Step 1 of 1: L-seryl-tRNA(Sec) selenium transferase, gene selA (Daud_1093), UniProt B1I3P6, EC 2.9.1.1
  L-seryl-tRNA(Sec) + selenophosphate + H(+) = L-selenocysteinyl-tRNA(Sec) + phosphate [RHEA:22728]
  Cofactors: pyridoxal 5'-phosphate
  Location: Cytoplasm
  Evidence for the pathway: by sequence model

Pathway: selenocysteinyl-tRNA(Sec) biosynthesis (aminoacyl-trna biosynthesis) in Desulforudis audaxviator (strain MP104C).
